ModelSEED biochemistry: compounds

mAMSA (cpd01094): formula C21H20N3O3S, charge 1, mass 394.0; SMILES COc1cc(NS(C)(=O)=O)ccc1Nc1c2ccccc2[nH+]c2ccccc12; InChIKey XCPGHVQEEXUHNC-UHFFFAOYSA-O; synonyms 4'-(9-Acridinylamino)-3'-methoxymethanesulfonanilide; Amsacrine; KEGG C01553
Androstane (cpd01095): formula C19H32, charge 0, mass 260.0; SMILES C[C@@]12CCC[C@H]1[C@@H]1CC[C@H]3CCCC[C@]3(C)[C@H]1CC2; InChIKey QZLYKIGBANMMBK-UGCZWRCOSA-N; synonyms 5alpha-Androstane; KEGG C01554
Cetraxate (cpd01102): formula C17H23NO4, charge 0, mass 305.0; SMILES [NH3+]C[C@H]1CC[C@H](C(=O)Oc2ccc(CCC(=O)[O-])cc2)CC1; InChIKey FHRSHSOEWXUORL-HDJSIYSDSA-N; synonyms 3-[4-({[trans-4-(azaniumylmethyl)cyclohexyl]carbonyl}oxy)phenyl]propanoate; KEGG C01564; MetaCyc CETRAXATE; ChEBI 58112; reaction: H2O + Cetraxate benzyl ester => H+ + Phenylcarbinol + Cetraxate (rxn02579)
Cyanamide (cpd01103): formula CH2N2, charge 0, mass 42.0; SMILES N#CN; InChIKey XZMCDFZZKTWFGF-UHFFFAOYSA-N; synonyms Carbodiimide; H2N-C#N; NH2CN; amidocyanogen; carbamonitrile; cyanoamine; KEGG C01566; MetaCyc CPD-657; ChEBI 16698; reaction: Urea <=> H2O + Cyanamide (rxn00564)
Cytomycin (cpd01104): formula C17H23N7O5, charge 0, mass 405.0; SMILES CN1CCC(CC(=O)NC2C=CC(n3ccc(N)nc3=O)OC2C(=O)[O-])[NH+]=C1N; InChIKey NXYZPLILSHUEBR-UHFFFAOYSA-N; KEGG C01567
D-Leucine (cpd01106): formula C6H13NO2, charge 0, mass 131.0; SMILES CC(C)C[C@@H]([NH3+])C(=O)[O-]; InChIKey ROHFNLRQFUQHCH-RXMQYKEDSA-N; synonyms (2R)-2-azaniumyl-4-methylpentanoate; D-2-Amino-4-methylvaleric acid; D-leu; KEGG C01570; MetaCyc CPD-12150; ChEBI 143079; reaction: L-Leucine <=> D-Leucine (rxn54659)
Digallate (cpd01108): formula C14H9O9, charge -1, mass 321.0; SMILES O=C([O-])c1cc(O)c(O)c(OC(=O)c2cc(O)c(O)c(O)c2)c1; InChIKey COVFEVWNJUOYRL-UHFFFAOYSA-M; synonyms 3,4-dihydroxy-5-(3,4,5-trihydroxybenzoyloxy)benzoate; Digallic acid; digallic acid; KEGG C01572; MetaCyc CPD-1118; ChEBI 17866; reaction: H2O + Digallate => H+ + 2 Gallate (rxn00040)
VP-16 (cpd01110): formula C29H32O13, charge 0, mass 588.0; SMILES COc1cc([C@@H]2c3cc4c(cc3[C@@H](O[C@@H]3O[C@@H]5CO[C@@H](C)O[C@H]5[C@H](O)[C@H]3O)[C@H]3COC(=O)[C@H]23)OCO4)cc(OC)c1O; InChIKey VJJPUSNTGOMMGY-MRVIYFEKSA-N; synonyms Etoposide; KEGG C01576
GDPhexose (cpd01111): formula C16H23N5O16P2, charge -2, mass 603.0; SMILES Nc1nc2c(ncn2[C@@H]2O[C@H](COP(=O)([O-])OP(=O)([O-])O[C@H]3OC(CO)C(O)C(O)C3O)[C@@H](O)[C@H]2O)c(=O)[nH]1; InChIKey MVMSCBBUIHUTGJ-LADCAONASA-L; KEGG C01581; reaction: GTP + H+ + alpha-D-Hexose 1-phosphate <=> PPi + GDPhexose (rxn02378)
Ibuprofen (cpd01115): formula C13H17O2, charge -1, mass 205.0; SMILES CC(C)Cc1ccc(C(C)C(=O)[O-])cc1; InChIKey HEFNNWSXXWATRW-UHFFFAOYSA-M; synonyms (4-isobutylphenyl)-alpha-methylacetate; 2-(4-isobutylphenyl)propanoate; Advil; Motrin; Nuprin; Nurofen; alpha-(4-isobutylphenyl)propionate; alpha-methyl-4-(2-methylpropyl)benzeneacetate; KEGG C01588; MetaCyc Ibuprofen
Imidazole (cpd01116): formula C3H5N2, charge 1, mass 68.0; SMILES c1c[nH+]c[nH]1; InChIKey RAXXELZNTBOGNW-UHFFFAOYSA-O; synonyms 1,3-Diazole; 1,3-diaza-2,4-cyclopentadiene; 1,3-diazole; 1H-imidazole; Glyoxaline; Him; IMD; Imidazol; KEGG C01589; MetaCyc IMIDAZOLE-RING; ChEBI 16069; reaction: Acetyl-CoA + Imidazole <=> CoA + H+ + N-Acetylimidazole (rxn02585)
Leupeptin (cpd01118): formula C20H39N6O4, charge 1, mass 427.0; SMILES CC(=O)N[C@@H](CC(C)C)C(=O)N[C@@H](CC(C)C)C(=O)NC(C=O)CCCNC(N)=[NH2+]; InChIKey GDBQQVLCIARPGH-BSOSBYQFSA-O; KEGG C01591; MetaCyc LEUPEPTIN
Piroxicam (cpd01131): formula C15H12N3O4S, charge -1, mass 330.0; SMILES CN1[C-](C(=O)Nc2ccccn2)C(=O)c2ccccc2S1(=O)=O; InChIKey ABOGCWMHTLIDPP-UHFFFAOYSA-N; synonyms 4-Hydroxy-2-methyl-N-(2-pyridyl)-2H-1,2-benzothiazin-3-caboxyamid-1,1-dioxid; 4-hydroxy-2-methyl-N-pyridin-2-yl-2H-1,2-benzothiazine-3-carboxamide 1,1-dioxide; FELDENE; Pyroxycam; piroxicamum; KEGG C01608; MetaCyc CPD-25129
Tauropine (cpd01134): formula C5H10NO5S, charge -1, mass 196.0; SMILES C[C@@H]([NH2+]CCS(=O)(=O)[O-])C(=O)[O-]; InChIKey VHYQDLYSULDZSO-SCSAIBSYSA-M; synonyms (2R)-2-[(2-sulfonatoethyl)ammonio]propanoate; (2R)-2-[(2-sulfonatoethyl)azaniumyl]propanoate; N2-(D-1-Carboxyethyl)taurine; N2-(D-1-carboxyethyl)taurine; tauropinate anion; tauropine anion; KEGG C01616; MetaCyc CPD-305; ChEBI 57779; reaction: H2O + NAD + Tauropine <=> NADH + Pyruvate + H+ + Taurine (rxn01232)
Testolate (cpd01136): formula C19H27O4, charge -1, mass 319.0; SMILES C[C@]1(O)CC[C@H]2[C@@H](CC=C3CC(=O)CC[C@@]32C)[C@@H]1CCC(=O)[O-]; InChIKey BXOBOTFQNVSPGQ-DZBHQSCQSA-M; synonyms 13-hydroxy-3-oxo-13,17-secoandrost-4-en-17-oate; testolate anion; testolate(1-); KEGG C01618; MetaCyc TESTOLATE; ChEBI 58177; reaction: H2O + Testololactone <=> H+ + Testolate (rxn02603)
Thiorphan (cpd01137): formula C12H14NO3S, charge -1, mass 252.0; SMILES O=C([O-])CNC(=O)C(CS)Cc1ccccc1; InChIKey LJJKNPQAGWVLDQ-UHFFFAOYSA-M; KEGG C01619
Tolrestat (cpd01139): formula C16H13F3NO3S, charge -1, mass 356.0; SMILES COc1ccc2c(C(=S)N(C)CC(=O)[O-])cccc2c1C(F)(F)F; InChIKey LUBHDINQXIHVLS-UHFFFAOYSA-M; KEGG C01621
Vermelone (cpd01141): formula C10H10O3, charge 0, mass 178.0; SMILES O=C1CC(O)Cc2cccc(O)c21; InChIKey AQTKGZASUQVMEJ-UHFFFAOYSA-N; synonyms 3,4-Dihydro-3,8-dihydroxy-1(2H)-naphthalenone; KEGG C01624; MetaCyc CPD-15156; reaction: NADP + Vermelone => NADPH + H+ + 1,3,8-Naphthalenertriol (rxn02381)
Z-Arg-Arg (cpd01145): formula C20H33N8O5, charge 1, mass 465.0; SMILES NC(=[NH2+])NCCC[C@H](NC(=O)OCc1ccccc1)C(=O)N[C@@H](CCC[NH+]=C(N)N)C(=O)[O-]; InChIKey BIRZKUUPHCQOPK-GJZGRUSLSA-O; KEGG C01631
Z-Gly-Pro (cpd01146): formula C15H17N2O5, charge -1, mass 305.0; SMILES O=C(NCC(=O)N1CCC[C@H]1C(=O)[O-])OCc1ccccc1; InChIKey ZTUKZKYDJMGJDC-LBPRGKRZSA-M; synonyms N-Carbobenzoxyglycylproline; Z-Gly-Pro-OH; KEGG C01632
2-AminoAMP (cpd01148): formula C10H14N6O6P, charge -1, mass 346.0; SMILES Nc1ncnc2c1ncn2[C@@H]1O[C@H](COP(=O)([O-])[O-])[C@@H](O)[C@H]1[NH3+]; InChIKey WCNLOVDQFDDWLB-QYYRPYCUSA-M; KEGG C01655
Ac-Tyr-OEt (cpd01149): formula C13H17NO4, charge 0, mass 251.0; SMILES CCOC(=O)[C@H](Cc1ccc(O)cc1)NC(C)=O; InChIKey SKAWDTAMLOJQNK-LBPRGKRZSA-N; synonyms Ethyl N-alpha-acetyl-tyrosinate; N-Acetyl-L-tyrosine ethyl ester; KEGG C01657
Aldohexose (cpd01152): formula C6H12O6, charge 0, mass 180.0; SMILES O=C(C(O)CO)C(O)C(O)CO; InChIKey DWJZKGYQNOQQEZ-UHFFFAOYSA-N; KEGG C01662
Arene diol (cpd01153): formula C6H8O2, charge 0, mass 112.0
Bz-Arg-OEt (cpd01154): formula C15H23N4O3, charge 1, mass 307.0; SMILES CCOC(=O)[C@@H](CCC[NH+]=C(N)N)NC(=O)c1ccccc1; InChIKey YQDHCCVUYCIGSW-GFCCVEGCSA-O; KEGG C01670
Cilastatin (cpd01158): formula C16H25N2O5S, charge -1, mass 357.0; SMILES CC1(C)C[C@H]1C(=O)N/C(=C\CCCCSC[C@@H]([NH3+])C(=O)[O-])C(=O)[O-]; InChIKey DHSUYTOATWAVLW-RXOUDOFYSA-M; KEGG C01675; MetaCyc CILASTATIN
D-Fuconate (cpd01161): formula C6H11O6, charge -1, mass 179.0; SMILES C[C@@H](O)[C@H](O)[C@H](O)[C@@H](O)C(=O)[O-]; InChIKey NBFWIISVIFCMDK-MGCNEYSASA-M; synonyms 6-deoxy-D-galactonate; KEGG C01680; ChEBI 35372; reaction: D-Fuconate => H2O + 2-Dehydro-3-deoxy-D-fuconate (rxn02608)
D-Ornaline (cpd01163): formula C10H17N2O6, charge -1, mass 261.0; SMILES [NH3+]CCCC([NH2+]C(CCC(=O)[O-])C(=O)[O-])C(=O)[O-]; InChIKey UXZAXFPFSQRZOZ-UHFFFAOYSA-M; synonyms 2-[(5-amino-1-hydroxy-1-oxopentan-2-yl)amino]pentanedioic acid; Nopalinic acid; Ornaline; nopalinic acid,; ornaline; KEGG C01683; MetaCyc CPD-15816; reaction: NADPH + 2-Oxoglutarate + Ornithine + H+ <=> H2O + NADP + D-Ornaline (rxn42645)
Destomysin (cpd01165): formula C20H40N3O13, charge 3, mass 530.0; SMILES C[NH2+][C@@H]1C[C@H]([NH3+])[C@@H](O)[C@H](O[C@@H]2O[C@H](CO)[C@H](O)[C@@H]3OC4(O[C@H]23)O[C@H]([C@@H]([NH3+])CO)[C@H](O)[C@H](O)[C@H]4O)[C@H]1O; InChIKey GRRNUXAQVGOGFE-SVNOMHMPSA-Q; synonyms Destomycin A; destomycin A; destomysin A; KEGG C01688; MetaCyc CPD-25607
Diclofenac (cpd01166): formula C14H10Cl2NO2, charge -1, mass 294.0; SMILES O=C([O-])Cc1ccccc1Nc1c(Cl)cccc1Cl; InChIKey DCOPUUMXTXDBNB-UHFFFAOYSA-M; synonyms 2-[(2,6-dichlorophenyl)amino]benzeneacetic acid; KEGG C01690; MetaCyc CPD-20606; reaction: O2 + Diclofenac + Reduced flavin <=> H2O + H+ + Flavin + (o-(2,6-dichloro-4-hydroxyanilino)phenyl)acetic acid (rxn44024)
Diflunisal (cpd01167): formula C13H7F2O3, charge -1, mass 249.0; SMILES O=C([O-])c1cc(-c2ccc(F)cc2F)ccc1O; InChIKey HUPFGZXOMWLGNK-UHFFFAOYSA-M; synonyms 2',4'-difluoro-4-hydroxy-3-biphenylcarboxylic acid; 2',4'-difluoro-4-hydroxy-[1,1'-biphenyl]-3-carboxylic acid; 2-(hydroxy)-5-(2,4-difluorophenyl)benzoic acid; 5-(2,4-difluorophenyl)salicylic acid; Dolobid; KEGG C01691; MetaCyc CPD-25094
Disulfiram (cpd01168): formula C10H20N2S4, charge 0, mass 296.0; SMILES CCN(CC)C(=S)SSC(=S)N(CC)CC; InChIKey AUZONCFQVSMFAP-UHFFFAOYSA-N; synonyms Tetraethylthiuram disulfide; alcophobin; antabuse; anticol; bis-(diethylthiocarbamoyl)disulfide; dicupral; esperal; ethyldithiurame; KEGG C01692; MetaCyc DISULFIRAM
Globomycin (cpd01173): formula C32H57N5O9, charge 0, mass 655.0; SMILES CCCCCCC1OC(=O)CNC(=O)C(C(C)O)NC(=O)C(CO)NC(=O)C(C(C)CC)NC(=O)C(CC(C)C)N(C)C(=O)C1C; InChIKey VFGBXFZXJAWPOE-UHFFFAOYSA-N; KEGG C01700; MetaCyc GLOBOMYCIN
Ketoprofen (cpd01181): formula C16H13O3, charge -1, mass 253.0; SMILES CC(C(=O)[O-])c1cccc(C(=O)c2ccccc2)c1; InChIKey DKYWVDODHFEZIM-UHFFFAOYSA-M; synonyms 2-(3-Benzoylphenyl)propionic acid; 2-(3-benzoylphenyl)propanoic acid; 3-Benzoyl-alpha-methylbenzeneacetic acid; 3-Benzoylhydratropic acid; L'Acide (benzoyl-3-phenyl)-2-propionique; Orudis (TN); m-Benzoylhydratropic acid; KEGG C01716; MetaCyc CPD-25125
L-Fructose (cpd01184): formula C6H12O6, charge 0, mass 180.0; SMILES OC[C@@H]1OC(O)(CO)[C@H](O)[C@H]1O; InChIKey RFSUNEUAIZKAJO-NSHGFSBMSA-N; synonyms L-arabino-Hexulose; L-fructofuranose; KEGG C01719; MetaCyc Fructose, L-Fructofuranose; reaction: NAD + D-Gulitol <=> NADH + H+ + L-Fructose (rxn12177)
Levanbiose (cpd01189): formula C12H22O11, charge 0, mass 342.0; SMILES OC[C@H]1O[C@@](CO)(OC[C@H]2O[C@](O)(CO)[C@@H](O)[C@@H]2O)[C@@H](O)[C@@H]1O; InChIKey FEXBYMWJVRXRSN-TWOHWVPZSA-N; synonyms 6-O-beta-D-fructofuranosyl-beta-D-fructofuranose; beta-D-fructofuranosyl-(2->6)-beta-D-fructofuranose; KEGG C01725; MetaCyc CPD-13567; reaction: H2O + Levan <=> Levanbiose (rxn17981)
Lumichrome (cpd01191): formula C12H9N4O2, charge -1, mass 242.0; SMILES Cc1cc2nc3[n-]c(=O)[nH]c(=O)c3nc2cc1C; InChIKey ZJTJUVIJVLLGSP-UHFFFAOYSA-M; synonyms 7,8-Dimethylalloxazine; 7,8-dimethylbenzo[g]pteridine-2,4(1H,3H)-dione; KEGG C01727; MetaCyc CPD-605; ChEBI 17781; reaction: H2O + Riboflavin <=> H+ + Ribitol + Lumichrome (rxn01271)
Octylamine (cpd01199): formula C8H20N, charge 1, mass 130.0; SMILES CCCCCCCC[NH3+]; InChIKey IOQPZZOEVPZRBK-UHFFFAOYSA-O; synonyms 1-aminooctane; 1-octanamine; N-octylamine; Monoctylamine; N-Octylamine; octan-1-amine; KEGG C01740; MetaCyc CPD-19193; reaction: Pyruvate + Octylamine <=> L-Alanine + 1-Octanal (rxn43439)
Arene oxide (cpd01229): formula C6H6O, charge 0, mass 94.0; SMILES C1=CC2OC2C=C1; InChIKey WDFZWSZNOFELJY-UHFFFAOYSA-N; KEGG C01782
Arylmercury (cpd01230): formula C6H5Hg, charge 1, mass 278.0; SMILES [Hg+][c]1ccccc1; InChIKey BODKAQWWZBLGOU-UHFFFAOYSA-N; KEGG C01783
Benzamidine (cpd01231): formula C7H9N2, charge 1, mass 121.0; SMILES NC(=[NH2+])c1ccccc1; InChIKey PXXJHWLDUBFPOL-UHFFFAOYSA-O; synonyms Benzenecarboxamidine; KEGG C01784
Kepone (cpd01235): formula C10Cl10O, charge 0, mass 486.0; SMILES O=C1C2(Cl)C3(Cl)C4(Cl)C(Cl)(Cl)C5(Cl)C3(Cl)C1(Cl)C5(Cl)C24Cl; InChIKey LHHGDZSESBACKH-UHFFFAOYSA-N; synonyms 1,1a,3,3a,4,5,5,5a,5b,6-decachlorooctahydro-2H-1,3,4-(methanetriyl)cyclobuta[cd]pentalen-2-one; 1,2,3,4,6,7,8,9,10,10-decachloropentacyclo[5.3.0.0(2,6).0(3,9).0(4,8)]decan-5-one; Chlordecone; GC 1189; chlordecone; decachloropentacyclo[5.2.1.0(2,6).0(3,9).0(5,8)]decan-4-one; perchloropentacyclo[5.3.0.0(2,6).0(3,9).0(4,8)]decan-5-one; KEGG C01792; MetaCyc CHLORDECONE; ChEBI 16548; reaction: NADP + Chlordecone alcohol <=> NADPH + H+ + Kepone (rxn02637)